MNXR153921: 3-dehydro-lithocholic acid ABC bile acid transporter

Reaction: 3-dehydro-Lithocholate [side 1] + H(+) [side 2] + ADP [side 2] + phosphate [side 2] = 3-dehydro-Lithocholate [side 2] + ATP [side 2] + H2O [side 2]
Mass and charge balanced. Transport between compartments.
Compounds:
- 3-dehydro-Lithocholate (MNXM1091753; biggM:3dhlchol)
- H(+) (MNXM1; mnx:PROTON), H, charge 1, SMILES [H+]
- ADP (MNXM40333; chebi:456216), C10H12N5O10P2, charge -3, SMILES NC1=NC=NC2=C1N=CN2[C@@H]1O[C@H](COP(=O)([O-])OP(=O)([O-])[O-])[C@@H](O)[C@H]1O
- phosphate (MNXM9; chebi:43474), HO4P, charge -2, SMILES [H]OP(=O)([O-])[O-]
- ATP (MNXM3; chebi:30616), C10H12N5O13P3, charge -4, SMILES NC1=NC=NC2=C1N=CN2[C@@H]1O[C@H](COP(=O)([O-])OP(=O)([O-])OP(=O)([O-])[O-])[C@@H](O)[C@H]1O
- H2O (WATER; mnx:WATER), H2O, charge 0, SMILES [H]O[H]

The same reaction in each source database:
- BiGG 3DHLCAabc (3-dehydro-lithocholic acid ABC bile acid transporter): ADP C10H12N5O10P2 [cytosol] + H+ [cytosol] + Phosphate [cytosol] + 3-dehydro-Lithocholate [extracellular] = ATP C10H12N5O13P3 [cytosol] + H2O H2O [cytosol] + 3-dehydro-Lithocholate [cytosol]
